Sequential logic-gated “microspheres-in-gel” system for precise spatiotemporal coupling of anti-inflammation and cartilage regeneration
Micro–nano integrated platforms for osteoarthritis therapy: From spatial manipulation to cellular reprogramming. Zhijian Shi, et al. Mater Today Bio. 2026 Apr;37(NA). PMC12966721, F4

Sequential logic-gated “microspheres-in-gel” system for precise spatiotemporal coupling of anti-inflammation and cartilage regeneration. (A) Schematic illustration of the sequential therapeutic strategy responsive to the OA microenvironment. High levels of MMP13 (pathological trigger) degrade the outer self-assembled peptide hydrogel (KM13E) to rapidly release anti-inflammatory EVs (RIE) for macrophage M2 polarization (Phase 1: Anti-inflammatory). Subsequently, the inner gelatin methacryloyl microspheres (PGE) are exposed to sustainably release cartilage repair EVs (CIE) (Phase 2: Cartilage repair). (B) Schematic of the sequential logic (cascade) mechanism of the design principle. The system integrates enzyme sensitivity with a hierarchical structure to achieve a programmed "IF-THEN" response, ensuring that anti-inflammatory therapy (Phase 1) strictly precedes the cartilage repair phase (Phase 2). (C) Top: In vitro release profiles demonstrating the cascade-triggered kinetics: a burst release of RIE (pink) followed by a sustained release of CIE (blue) over 30 days. Bottom: The molecular mechanism wherein the delivered CIE promotes chondrocyte extracellular matrix synthesis (COL2 and ACAN) via the SOX9 pathway. This strategy exemplifies how biomaterial structural logic can be deeply coupled with pathological progression to maximize therapeutic efficacy. Reproduced under terms of the CC-BY license[54]. Copyright 2024, The Authors, published by Wiley‐VCH GmbH
